# Butyrate Metabolism (SMP0000073, PW000014)

Organism: Homo sapiens
Category: Metabolite Pathway / Metabolic

## Summary
Butyrate metabolism (Butanoate metabolism) describes the metabolic fate of a number of short chain fatty acids or short chain alcohols that are typically produced by intestinal fermentation. Many of these molecules are eventually used in the production of ketone bodies, the creation of short-chain lipids or as precursors to the citrate cycle, glycolysis or glutamate synthesis. The molecule for which this pathway is named, butyric acid, is a four-carbon fatty acid that is formed in the human colon by bacterial fermentation of carbohydrates (including dietary fiber). It is found in rancid butter, parmesan cheese, and vomit, and has an unpleasant odor and acrid taste, with a sweet aftertaste (similar to ether).

## Reactions
1. Transport: Butyric acid [Cytoplasm] => Butyric acid [Mitochondrial Matrix]
2. Coenzyme A + Adenosine triphosphate + Butyric acid => Adenosine monophosphate + Pyrophosphate + Butyryl-CoA; catalyst: Acyl-coenzyme A synthetase ACSM1, mitochondrial (ACSM1); EC 6.2.1.2; in Mitochondrial Matrix
3. electron-transfer flavoprotein + Butyryl-CoA <=> Reduced electron-transfer flavoprotein + Crotonoyl-CoA; catalyst: Short-chain specific acyl-CoA dehydrogenase, mitochondrial (ACADS); EC 1.3.8.1; in Mitochondrion
4. 3-Hydroxybutyryl-CoA <=> Crotonoyl-CoA + Water; catalyst: Enoyl-CoA hydratase, mitochondrial (ECHS1); EC 4.2.1.17; in Mitochondrial Matrix
5. 3-Hydroxybutyryl-CoA + NAD => Acetoacetyl-CoA + NADH + Hydrogen Ion; catalyst: Hydroxyacyl-coenzyme A dehydrogenase, mitochondrial (HADH); EC 1.1.1.35; in Mitochondrial Matrix
6. Acetyl-CoA + Water + Acetoacetyl-CoA => Coenzyme A + 3-Hydroxy-3-methylglutaryl-CoA; in Mitochondrial Matrix
7. 3-Hydroxy-3-methylglutaryl-CoA => Acetyl-CoA + Acetoacetic acid; catalyst: Hydroxymethylglutaryl-CoA lyase, mitochondrial (HMGCL); EC 4.1.3.4; in Mitochondrial Matrix
8. Succinyl-CoA + Acetoacetic acid <=> Succinic acid + Acetoacetyl-CoA; catalyst: 3-oxoacid CoA-transferase 1 (OXCT1); EC 2.8.3.5; in Mitochondrial Matrix
9. 2 Acetyl-CoA <=> Acetoacetyl-CoA + Coenzyme A; catalyst: Acetyl-CoA acetyltransferase, mitochondrial (ACAT1); EC 2.3.1.9; in Mitochondrial Matrix

## Linked pathways
Intestinal Microflora via Butyric acid; Ketone Body Metabolism (SMP0000071) via Acetoacetic acid

## Proteins
Acyl-coenzyme A synthetase ACSM1, mitochondrial (ACSM1, Q08AH1); Enoyl-CoA hydratase, mitochondrial (ECHS1, P30084); Hydroxymethylglutaryl-CoA lyase, mitochondrial (HMGCL, P35914); Short-chain specific acyl-CoA dehydrogenase, mitochondrial (ACADS, P16219); Acetyl-CoA acetyltransferase, mitochondrial (ACAT1, P24752); Hydroxyacyl-coenzyme A dehydrogenase, mitochondrial (HADH, Q16836); Succinyl-CoA:3-ketoacid coenzyme A transferase 1, mitochondrial (OXCT1, P55809)

## Metabolites
3-Hydroxy-3-methylglutaryl-CoA; 3-Hydroxybutyryl-CoA; Acetoacetic acid; Acetoacetyl-CoA; Acetyl-CoA; Adenosine monophosphate; Adenosine triphosphate; Butyric acid; Butyryl-CoA; Coenzyme A; Crotonoyl-CoA; Hydrogen Ion; NAD; NADH; Pyrophosphate; Reduced electron-transfer flavoprotein; Succinic acid; Succinyl-CoA; Water; electron-transfer flavoprotein

## References
PMID 27346602, PMID 19222573, PMID 12740060, PMID 9406136, PMID 24757212, PMID 9073515, PMID 25125611, PMID 26000322, PMID 8687463, PMID 15815621, PMID 15489334